NAA10: pathway-derived functional interactions
Reactome functional interaction network. Organism: Homo sapiens.

- NAA10 acts on [activation] HIF1A.